EC 3.1.27.8: ribonuclease V

Other names: endoribonuclease V
Class: Hydrolases (EC 3.-.-.-) > Acting on ester bonds (EC 3.1.-.-) > Endoribonucleases producing other than 5'-phosphomonoesters (EC 3.1.27.-)
Reaction catalysed:
- Hydrolysis of poly(A), forming oligoribonucleotides and ultimately 3'-AMP
Comments:
- Also hydrolyzes poly(U).
